Curated chemical-gene interactions, Comparative Toxicogenomics Database
Organism: Rattus norvegicus

The compound results in decreased activity of protein:
- Ache (PMID 35580743)

The compound results in increased activity of protein:
- Cat (PMID 35580743)

Effects on cell and tissue processes:
- the compound results in increased DNA catabolic process, in Brain (PMID 35580743)
- the compound results in increased glutathione peroxidase activity, in Brain (PMID 35580743)
- the compound results in increased glutathione transferase activity, in Brain (PMID 35580743)
- the compound results in increased inflammatory response, in Brain (PMID 35580743)
- the compound affects lipid catabolic process, in Brain (PMID 35580743)
- [the compound affects lipid catabolic process] which results in increased abundance of Malondialdehyde, in Brain (PMID 35580743)
- the compound results in decreased locomotion involved in locomotory behavior (PMID 35580743)
- the compound results in increased protein oxidation, in Brain (PMID 35580743)
- the compound results in increased superoxide dismutase activity, in Brain (PMID 35580743)

Compound: fenpyroximate (MeSH C415144)
